2-sulfobenzoic acid
Canis lupus familiaris, Comparative Toxicogenomics Database, MeSH C028805

Effects on cell and tissue processes:
- 2-sulfobenzoic acid analog results in decreased cell death, in Bone and Bones, Cell Line, Tumor (PMID 26585592)
